Curated chemical-gene interactions, Comparative Toxicogenomics Database
Organism: Mus musculus

Effects on cell and tissue processes:
- (3R)-((2,3-dihydro-5-methyl-3-((4-morpholinyl)methyl)pyrrolo-(1,2,3-de)-1,4-benzoxazin-6-yl)(1-naphthalenyl))methanone inhibits the reaction [the compound results in decreased inhibitory postsynaptic potential], in Prefrontal Cortex, Pyramidal Cells (PMID 26993829)
- anandamide inhibits the reaction [the compound results in decreased inhibitory postsynaptic potential], in Prefrontal Cortex, Pyramidal Cells (PMID 26993829)
- Cadmium Chloride inhibits the reaction [the compound results in decreased inhibitory postsynaptic potential], in Prefrontal Cortex, Pyramidal Cells (PMID 26993829)
- Calcium deficiency inhibits the reaction [the compound results in decreased inhibitory postsynaptic potential], in Prefrontal Cortex, Pyramidal Cells (PMID 26993829)
- Rimonabant inhibits the reaction [the compound results in decreased inhibitory postsynaptic potential], in Prefrontal Cortex, Pyramidal Cells (PMID 26993829)
- the compound results in decreased inhibitory postsynaptic potential, in Prefrontal Cortex, Pyramidal Cells (PMID 26993829)

Compound: Virulence Factors (MeSH D037521)
